Curated chemical-gene interactions, Comparative Toxicogenomics Database
Organism: Bungarus

The compound results in decreased activity of protein:
- ACHE (PMID 17364237)

Compound: Carbofuran (MeSH D002235)
